Regulon: argP regulon
Organism: Escherichia coli str. K-12 substr. MG1655
Source: Abasy Atlas
Regulator gene: b2916, DNA-binding transcriptional dual regulator ArgP

Activated targets (13):
- nrdA (b2234), ribonucleoside diphosphate reductase 1, α subunit: strong evidence
- nrdB (b2235), ribonucleoside diphosphate reductase 1, β subunit, ferritin-like: strong evidence
- dapB (b0031), 4-hydroxy-tetrahydrodipicolinate reductase: strong evidence
- dapD (b0166), tetrahydrodipicolinate succinylase: strong evidence
- lysA (b2838), LysA: strong evidence
- lysC (b4024), LysC: strong evidence
- recF (b3700), ssDNA and dsDNA binding,  ATP binding: strong evidence
- dnaA (b3702), chromosomal replication initiator protein DnaA; DNA-binding transcriptional dual regulator: strong evidence
- yfaE (b2236), 2Fe-2S cluster-containing protein involved in diferric-tyrosyl radical cofactor maintenance: strong evidence
- gdhA (b1761), GdhA: strong evidence
- argO (b2923), arginine export protein: strong evidence
- lysP (b2156), lysine:H+ symporter: strong evidence
- dnaN (b3701), DnaN: strong evidence

Repressed targets (1):
- argP (b2916), ArgP transcriptional activator: weak evidence
